KCTD20
Organism: Homo sapiens

Complexes listed under this subunit:
1. HT_DM_Cluster550: ZNF22, KCTD20, BTBD10 [Compleat; PMID 22036573]